Organism: Bartonella quintana (strain Toulouse) (Rochalimaea quintana)

Sub-pathway: D-ribose 5-phosphate from D-ribulose 5-phosphate (non-oxidative stage)
Step 1 of 1: Ribose-5-phosphate isomerase A, gene rpiA (BQ06820), UniProt Q6FZP1, EC 5.3.1.6
  aldehydo-D-ribose 5-phosphate = D-ribulose 5-phosphate [RHEA:14657]
  Evidence for the pathway: by sequence model

Sub-pathway: D-glyceraldehyde 3-phosphate and beta-D-fructose 6-phosphate from D-ribose 5-phosphate and D-xylulose 5-phosphate (non-oxidative stage)
Step 2 of 3: Transaldolase, gene tal (BQ12290), UniProt Q6FYL8, EC 2.2.1.2
  D-sedoheptulose 7-phosphate + D-glyceraldehyde 3-phosphate = D-erythrose 4-phosphate + beta-D-fructose 6-phosphate [RHEA:17053]
  Location: Cytoplasm
  Evidence for the pathway: by sequence model

Pathway: pentose phosphate pathway (carbohydrate degradation) in Bartonella quintana (strain Toulouse) (Rochalimaea quintana).
